Drug: Ifetroban (USAN/INN)
KEGG drug D04500

Properties
* Formula: C25H32N2O5
* Exact mass: 440.2311
* Mol weight: 440.53

Efficacy
* Antithrombotic, Thromboxane A2 (TXA2) receptor antagonist

Targets
* TBXA2R

Pathways of the targets
* Neuroactive ligand-receptor interaction (hsa04080)
* Platelet activation (hsa04611)

Interactions
* Drug interaction

Class
* Anti-allergic agent
* DG01517  Thromboxane A2 receptor antagonist

Classification
* Drug groups > Anti-allergic agent > DG01517  Thromboxane A2 receptor antagonist > DG01350  Ifetroban
* Target-based classification of drugs > G Protein-coupled receptors > Rhodopsin family > Thromboxane > TBXA2R

Comment
* Chemical structure group: DG01350

Cross-references
* CAS: 143443-90-7
* PubChem: 47206348
* LigandBox: D04500
* J-GLOBAL: J551.435E
